Paqr3, progestin and adipoQ receptor family member III (Mus musculus)
============================================================

Lipid-related gene in the LIPID MAPS Proteome Database (LMP005709). Gene ID 231474. UniProt Q0VAZ2.

Synonyms: 6330415A20Rik; AY424292; RKTG
Map Location: 5 E3 5
GO function: receptor activity (IBA)
GO process: negative regulation of MAP kinase activity (IMP); negative regulation of neuron projection development (ISO); negative regulation of peptidyl-serine phosphorylation (ISO); negative regulation of protein phosphorylation (IMP); protein localization to Golgi apparatus (ISO)
GO component: Golgi apparatus (ISO); integral component of membrane (IEA)
Domains: AdipoR/Haemolysin-III-related